MIBiG BGC0000502: cerecidin, cerecidin A1, cerecidin A2, cerecidin A3 and 4 more

Organism: Bacillus cereus (NCBI taxon 1396)
Biosynthetic class: ribosomal, RiPP (RiPP type Lanthipeptide)
Locus: KJ000001.1
Annotation: completeness unknown, quality questionable.

Compounds
cerecidin: bioactivity: antibacterial
cerecidin A1
cerecidin A2
cerecidin A3
cerecidin A4
cerecidin A5
cerecidin A6
cerecidin A7

Genes, in cluster order
cerE (AHJ59533.1; 406 aa, - strand): putative cerecidin immunity protein
cerF (AHJ59534.1; 294 aa, - strand): putative cerecidin immunity protein. predicted role: transport
cerP (AHJ59535.1; 490 aa, - strand): serine protease protein. predicted role: biosynthetic, additional; domains Peptidase_S8
cerT (AHJ59536.1; 718 aa, - strand): ABC transporter protein. predicted role: transport; domains Peptidase_C39
cerR (AHJ59537.1; 84 aa, - strand): transcription regulation protein
comQ (AHJ59538.1; 309 aa, + strand): pre-ComX modification protein
comX (AHJ59539.1; 55 aa, - strand): precursor of competence stimulating peptide
comP (AHJ59540.1; 771 aa, + strand): histidine kinase protein. predicted role: regulatory
comA (AHJ59541.1; 217 aa, + strand): response regulator protein. predicted role: regulatory
cerM (AHJ59542.1; 1052 aa, - strand): cerecidin modification protein. predicted role: biosynthetic; domains DUF4135, LANC_like
cerA7 (AHJ59543.1; 77 aa, - strand): cerecidin precursor
cerA6 (AHJ59544.1; 77 aa, - strand): cerecidin precursor
cerA5 (AHJ59545.1; 77 aa, - strand): cerecidin precursor
cerA4 (AHJ59546.1; 77 aa, - strand): cerecidin precursor
cerA3 (AHJ59547.1; 77 aa, - strand): cerecidin precursor
cerA2 (AHJ59548.1; 77 aa, - strand): cerecidin precursor
cerA1 (AHJ59549.1; 77 aa, - strand): cerecidin precursor

References: PMID 24532070